Complex: TBK1 core complex
Organism: Mus musculus
Source: CORUM 5.0

Subunits:
Azi2
Ddx3x
Tank
Tbk1
Tbkbp1